1,2-dioctanoyl-sn-glycero-3-phospho-(1D-myo-inositol-3,4,5-trisphosphate) (cpd41201) in ModelSEED biochemistry

formula C25H43O22P4, charge -7; SMILES CCCCCCCC(=O)OC[C@H](COP(=O)([O-])O[C@H]1[C@H](O)[C@@H](OP(=O)([O-])[O-])[C@H](OP(=O)([O-])[O-])[C@@H](OP(=O)([O-])[O-])[C@H]1O)OC(=O)CCCCCCC; InChIKey ANFYVAHJWGJYAT-QLCNXWICSA-G

Synonyms: (2R)-2,3-bis(octanoyloxy)propyl (1S,2S,3R,5S,6S)-2,6-dihydroxy-3,4,5-tris(phosphonatooxy)cyclohexyl phosphate; 1,2-dioctanoyl-phosphatidylinositol 3,4,5-trisphosphate(7-); PIP3[3',4',5'](8:0/8:0)(7-); PtdIns(3,4,5)P3diC8 (7-)

ChEBI 83416

Formed in:
- ATP + 1,2-dioctanoyl-sn-glycero-3-phospho-(1D-myo-inositol-4,5-bisphosphate) <=> ADP + H+ + 1,2-dioctanoyl-sn-glycero-3-phospho-(1D-myo-inositol-3,4,5-trisphosphate) (rxn53933)
Consumed in:
- H2O + 1,2-dioctanoyl-sn-glycero-3-phospho-(1D-myo-inositol-3,4,5-trisphosphate) <=> Phosphate + 1,2-dioctanoyl-sn-glycero-3-phospho-(1D-myo-inositol-3,4-bisphosphate) (rxn51747)
- H2O + 1,2-dioctanoyl-sn-glycero-3-phospho-(1D-myo-inositol-3,4,5-trisphosphate) <=> Phosphate + 1,2-dioctanoyl-sn-glycero-3-phospho-(1D-myo-inositol-4,5-bisphosphate) (rxn51748)